SIDT2
Organism: Homo sapiens
Identifier: Q8NBJ9
Protein name: SID1 transmembrane family member 2

Regulation collected from pathway and interaction resources:
- hsa-miR-34a targets the mRNA of SIDT2 [miRTarBase; PMID 37902450]

Intercellular roles and location: cell surface, extracellular, intracellular, plasma membrane, plasma membrane transmembrane, transmembrane